GHRELIN signalling
Organism: Homo sapiens
Source: CellChatDB v2

Ligand -> receptor pairs (+ joins subunits):
GHRL -> GHSR (secreted signaling; KEGG: hsa04080; PMID 29233536)

Soluble antagonists: LEAP2
Ligand-side genes: GHRL (Appetite-regulating hormone)
Receptor genes: GHSR (Growth hormone secretagogue receptor type 1)